dATP(4-) (Homo sapiens): relations recorded in Recon X
These relations were computed from reaction records, so a cited paper may support only one of the underlying steps.

dATP(4-) is produced from CDP(3-) [PMID 1851158, 9488696, 10462544, 10799505, 11277919, 11912132 and 3 more]; UDP(3-) [PMID 1851158, 9488696, 10462544, 10799505, 11277919, 11912132 and 3 more]; dADP(3-) [PMID 1009117, 1851158, 3026468, 7050910, 7154942, 8024690 and 10 more]; dCDP(3-) [PMID 1851158, 9488696, 10462544, 10799505, 11277919, 11912132 and 3 more]; dGDP(3-) [PMID 1851158, 9488696, 10799505, 11277919, 12972261, 13211603 and 1 more]; dTDP(3-) [PMID 1851158, 8024690, 9488696, 10799505, 11277919, 12972261 and 2 more]; dTTP(4-) [PMID 3026468]; phosphoenolpyruvate [PMID 1009117, 7154942]; thioredoxin dithiol [PMID 6121703, 8074691].
dATP(4-) is used to produce ATP(4-) [PMID 1851158, 6121703, 7050910, 8074691, 9099850, 9488696 and 5 more]; CDP(3-) [PMID 1851158, 9488696, 10462544, 10799505, 11277919, 11912132 and 3 more]; D-fructose 6-phosphate(2-) [PMID 7061426, 7150652, 8717435, 16906315]; D-glucopyranose 6-phosphate(2-) [PMID 7061426, 7150652, 8717435, 16906315]; D-glucosamine 6-phosphate [PMID 7061426, 7150652, 8717435, 16906315]; D-mannose 6-phosphate [PMID 7061426, 7150652, 8717435, 16906315]; UDP(3-) [PMID 1851158, 9488696, 10462544, 10799505, 11277919, 11912132 and 3 more]; dADP(3-) [PMID 1851158, 3026468, 7050910, 7061426, 7150652, 8024690 and 12 more]; dCDP(3-) [PMID 1851158, 9488696, 10462544, 10799505, 11277919, 11912132 and 3 more]; dGDP(3-) [PMID 1851158, 9488696, 10799505, 11277919, 12972261, 13211603 and 1 more]; dTDP(3-) [PMID 1851158, 8024690, 9488696, 10799505, 11277919, 12972261 and 2 more]; dTTP(4-) [PMID 3026468]; thioredoxin dithiol [PMID 6121703, 8074691].
dATP(4-) reacts with 2'-deoxyadenosine 5'-monophosphate(2-) [PMID 10215863]; 2'-deoxycytosine 5'-monophosphate(2-) [PMID 10462544, 11912132]; 2'-deoxyguanosine 5'-monophosphate(2-); ADP [PMID 7050910, 9099850]; D-fructose [PMID 7061426, 7150652, 8717435, 16906315]; D-glucopyranose [PMID 7061426, 7150652, 8717435, 16906315]; D-glucosamine [PMID 7061426, 7150652, 8717435, 16906315]; D-mannose [PMID 7061426, 7150652, 8717435, 16906315]; cytidine 5'-monophosphate(2-) [PMID 10462544, 11912132]; dTDP(3-) [PMID 3026468]; dTMP [PMID 8024690]; thioredoxin disulfide [PMID 6121703, 8074691]; uridine 5'-monophosphate(2-) [PMID 10462544, 11912132].